Pathway: lipoteichoic acid biosynthesis
Organism: Lacticaseibacillus casei (strain BL23) (Lactobacillus casei)

Class: Cell wall biogenesis

Member: D-alanine--D-alanyl carrier protein ligase, gene dltA (LCABL_08550), UniProt B3WC77, EC 6.2.1.54
  holo-[D-alanyl-carrier protein] + D-alanine + ATP = D-alanyl-[D-alanyl-carrier protein] + AMP + diphosphate [RHEA:55132]
  Location: Cytoplasm
  Function: Catalyzes the first step in the D-alanylation of lipoteichoic acid (LTA), the activation of D-alanine and its transfer onto the D-alanyl carrier protein (Dcp) DltC. In an ATP-dependent two-step reaction, forms a high energy D-alanyl-AMP intermediate, followed by transfer of the D-alanyl residue as a thiol ester to the phosphopantheinyl prosthetic group of the Dcp. D-alanylation of LTA plays an important role in modulating the properties of the cell wall in Gram-positive bacteria, influencing the net charge of the cell wall.
  Evidence for the pathway: by sequence model
Member: D-alanyl carrier protein, gene dltC (LCABL_08570), UniProt B3WC79
  Location: Cytoplasm
  Function: Carrier protein involved in the D-alanylation of lipoteichoic acid (LTA). The loading of thioester-linked D-alanine onto DltC is catalyzed by D-alanine--D-alanyl carrier protein ligase DltA. The DltC-carried D-alanyl group is further transferred to cell membrane phosphatidylglycerol (PG) by forming an ester bond, probably catalyzed by DltD. D-alanylation of LTA plays an important role in modulating the properties of the cell wall in Gram-positive bacteria, influencing the net charge of the cell wall.
  Evidence for the pathway: by sequence model
